Lrrk2 (MGI:MGI:1913975)
Organism: Mus musculus
Type: Gene Ontology causal activity model

Annotated activities:
- Lrrk2 has GTP binding [PMID 16980962]
- Lrrk2 has GTP-dependent protein kinase activity [PMID 16980962]
- Lrrk2 acts causally upstream of or within Golgi organization [PMID 24510904]
- Lrrk2 acts causally upstream of or within negative regulation of GTPase activity [PMID 22423108]
- Lrrk2 acts causally upstream of or within regulation of gene expression [PMID 24427314]
- Lrrk2 acts causally upstream of or within neuron differentiation (occurs in brain) [PMID 26355680]
- Lrrk2 acts causally upstream of or within negative regulation of Notch signaling pathway [PMID 26355680]
- Lrrk2 acts causally upstream of or within protein import into nucleus [PMID 27798112]
- Lrrk2 acts causally upstream of or within protein phosphorylation [PMID 16980962]
- Lrrk2 acts causally upstream of or within protein phosphorylation (input PR:000049893; output PR:000049890) [PMID 27798112]
- Lrrk2 acts causally upstream of or within protein autophosphorylation [PMID 16980962]
- Lrrk2 has protein binding [PMID 27798112]
- Lrrk2 has protein binding; input Arfgap1; occurs in brain [PMID 22423108]
- Lrrk2 has protein binding; input Neurl4 [PMID 26355680]
- Lrrk2 has protein binding; input Bag5 [PMID 24510904]
- Lrrk2 has protein binding; input Rab29 [PMID 24510904]
- Lrrk2 has protein kinase activity [PMID 24510904]
- Lrrk2 has protein serine/threonine kinase activity; input PR:00004989; output PR:000049890 [PMID 27798112]
- Lrrk2 has protein serine/threonine kinase activity [GO_REF:0000008]
- Lrrk2 has protein serine/threonine kinase activity; input PR:000049893; output PR:000049890 [PMID 27798112]
Other statements:
- Lrrk2 (located in cytosol) [PMID 27798112]
- Lrrk2 (located in membrane raft) [PMID 17341485]
- Lrrk2 (located in plasma membrane) [PMID 17341485]
- Lrrk2 (located in synapse (part of brain)) [PMID 22423108]
- Lrrk2 (located in synaptic vesicle) [PMID 17341485]
- Lrrk2 (located in trans-Golgi network) [PMID 24510904]
- Lrrk2 (part of ribonucleoprotein complex (part of brain)) [PMID 24427314]